# choline trimethylamine-lyase
EC 4.3.99.4
Class: Lyases > Carbon-nitrogen lyases > Other carbon-nitrogen lyases
Systematic name: choline trimethylamine-lyase (acetaldehyde-forming)
Also called: cutC (gene name)

Reaction
choline = trimethylamine + acetaldehyde

Reactions in KEGG
Choline <=> Trimethylamine + Acetaldehyde + H+ (R10285)

Substrates
choline

Products
trimethylamine; acetaldehyde

Comment
The enzyme utilizes a glycine radical to break the C-N bond in choline. Found in choline-degrading anaerobic bacteria.

Orthologs
choline trimethylamine-lyase (cutC, K20038)

History
EC 4.3.99.4 created 2013

References
Craciun S and Balskus EP. Microbial conversion of choline to trimethylamine requires a glycyl radical enzyme. Proc Natl Acad Sci U S A 109:21307-12 (2012) PMID:23151509
